# D-proline:acceptor oxidoreductase
KEGG reaction R09496

[Equation]
D-Proline + Acceptor <=> 1-Pyrroline-2-carboxylate + Reduced acceptor

[Compounds]
- Acceptor (C00028)
- Reduced acceptor (C00030)
- D-Proline (C00763, C5H9NO2)
- 1-Pyrroline-2-carboxylate (C03564, C5H7NO2)

[Substrate-product pairs]
- D-Proline / 1-Pyrroline-2-carboxylate (RC00135)

[Pathways]
- Arginine and proline metabolism (map00330)
- D-Amino acid metabolism (map00470)
- Metabolic pathways (map01100)

[Enzymes]
- D-proline dehydrogenase (EC 1.5.99.13)

[Orthologs]
- D-proline dehydrogenase (dpd, K17851)

[Cross-references]
- RHEA: 27309
